# primary_alcohol:NAD+ oxidoreductase
KEGG reaction R00623

Equation
Primary alcohol + NAD+ <=> Aldehyde + NADH + H+

Compounds
NAD+ (C00003, C21H28N7O14P2)
NADH (C00004, C21H29N7O14P2)
Aldehyde (C00071, CHOR)
H+ (C00080, H)
Primary alcohol (C00226, CH3OR)

Substrate-product pairs
NAD+ / NADH (RC00001)
Aldehyde / Primary alcohol (RC00050)

Pathways
Fatty acid degradation (map00071)

Enzymes
alcohol dehydrogenase (EC 1.1.1.1)
alcohol dehydrogenase [NAD(P)+] (EC 1.1.1.71)

Orthologs
alcohol dehydrogenase (ADH, K00001): Arabidopsis AT1G32780, AT1G64710, AT5G24760
S-(hydroxymethyl)glutathione dehydrogenase / alcohol dehydrogenase (frmA, ADH5, K00121): human ADH5; budding yeast SFA1; Arabidopsis AT1G22430, AT1G22440, AT4G22110, AT5G42250, HOT5; E. coli frmA
acetaldehyde dehydrogenase / alcohol dehydrogenase (adhE, K04072): E. coli adhE
alcohol dehydrogenase 1/7 (ADH1_7, K13951): human ADH1A, ADH1B, ADH1C, ADH7
alcohol dehydrogenase 6 (ADH6, K13952): human ADH6
alcohol dehydrogenase, propanol-preferring (adhP, K13953): budding yeast ADH5, ADH3, ADH2, ADH1; E. coli adhP
alcohol dehydrogenase (yiaY, K13954): budding yeast ADH4; E. coli yiaY
alcohol dehydrogenase 4 (ADH4, K13980): human ADH4
alcohol dehydrogenase class-P (ADH1, K18857): Arabidopsis AT1G32780, AT1G64710, ADH1, AT5G24760

Comment
general reaction
NADP+ (ec 1.1.1.71, see R00625)

Cross-references
RHEA: 10739
